Reaction: H2O + Phenolphthalein beta-D-glucuronide <-> D-Glucuronate + Phenolphthalein (SABIO-RK)

Rattus norvegicus: beta-glucuronidase (EC 3.2.1.31).
  - Phenolphthalein beta-D-glucuronide + H2O => Phenolphthalein + D-Glucuronate; pH 5, 37 °C; concentration(unknown compound) 1.667e-06 katal l^-1, concentration(Phenolphthalein beta-D-glucuronide) 0 to 0.001 M, Km(Phenolphthalein beta-D-glucuronide) 6.8e-05 M
  - H2O + Phenolphthalein beta-D-glucuronide => D-Glucuronate + Phenolphthalein; pH 5, 37 °C; concentration(Phenolphthalein beta-D-glucuronide) 0 to 0.001 M, Km(Phenolphthalein beta-D-glucuronide) 7.2e-05 M, concentration(unknown compound) 1.667e-06 katal l^-1